Reaction: (4S)-4-hydroxy-2-oxoglutarate = pyruvate + glyoxylate
Mass and charge balanced.

The same reaction in each source database:
- KEGG: (4S)-4-Hydroxy-2-oxoglutarate <=> Pyruvate + Glyoxylate
- MetaCyc: (4S)-4-hydroxy-2-oxoglutarate <=> glyoxylate + pyruvate
- Rhea: (4S)-4-hydroxy-2-oxoglutarate = glyoxylate + pyruvate
- ModelSEED: (4S)-4-Hydroxy-2-oxoglutarate = Pyruvate + Glyoxalate

Names: (4S)-4-hydroxy-2-oxoglutarate glyoxylate-lyase (pyruvate-forming); L-4-hydroxy-2-oxoglutarate aldolase; 4-hydroxy-2-oxoglutarate aldolase; (4S)-4-hydroxy-2-oxoglutarate aldolase
EC numbers: 4.1.3.16 (4-hydroxy-2-oxoglutarate aldolase); 4.1.3.42 ((4S)-4-hydroxy-2-oxoglutarate aldolase)
Source identifiers: KEGG R10283, MetaCyc RXN-13990, Rhea 35639, ModelSEED rxn40125
MetaNetX MNXR189247
